TRIM3 (tripartite motif containing 3)
Signalling relations curated in SPIKE. Organism: Homo sapiens.

- Interacts with: ACTN4 (IP) [PMID 16713569]